Regulon: NagR regulon
Organism: Pseudoalteromonas tunicata D2
Source: RegPrecise 3
Regulator type: Transcription factor
Regulation mode: repressor
Size: 14 genes in 9 operons
Method: comparative genomics reconstruction; positions are relative to the first gene's start codon
Biological process: N-acetylglucosamine utilization
Effector: N-acetylglucosamine
Regulator family: LacI
Regulator locus tag: PTD2_17625
Regulog: NagR - Alteromonadales

Regulated operons:
- pgi2. Sites: GATGACAACGGTGTCAAA at -162 (score 5.6); GTTGACAGCGTTGTCATT at -129 (score 6.2). Genes: pgi2 (PTD2_17630): Glucose-6-phosphate isomerase (EC 5.3.1.9).
- pckA. Sites: AATGATACCGGTGTCATG at -201 (score 5.4); GATGACACCGGTATCATG at -169 (score 5.3). Genes: pckA (PTD2_16786): Phosphoenolpyruvate carboxykinase [ATP] (EC 4.1.1.49).
- nagP. Site: TATGATAGCGCTGTCATT at -158 (score 5.4). Genes: nagP (PTD2_07429): N-acetyl glucosamine transporter, NagP.
- nagK-nagA-nagX. Site: AATGACAACGCTGTCATT at -117 (score 6.4). Genes: nagK (PTD2_18190): N-acetylglucosamine kinase of eukaryotic type (EC 2.7.1.59); nagA (PTD2_18195): N-acetylglucosamine-6-phosphate deacetylase (EC 3.5.1.25); nagX (PTD2_18200): N-acetylglucosamine related transporter, NagX.
- nagR. Sites: AATGACAACGCTGTCAAC at -237 (score 6.2); TTTGACACCGTTGTCATC at -204 (score 5.6). Genes: nagR (PTD2_17625): Transcriptional regulator of N-acetylglucosamine utilization, LacI family.
- nagB. Site: AATGACAGCGTTGTCATA at -139 (score 5.9). Genes: nagB (PTD2_18205): Glucosamine-6-phosphate deaminase (EC 3.5.99.6).
- omp_nag-trpX. Site: GATGACAGCGTTGTCATC at -73 (score 6.4). Genes: omp_nag (PTD2_17650): N-acetylglucosamine-regulated TonB-dependent outer membrane receptor; trpX (PTD2_17655): Tryptophan halogenase.
- omp_nag-trpX-trpX. Site: TATGACAGCGTTGTCATG at -71 (score 5.7). Genes: omp_nag (PTD2_17670): N-acetylglucosamine-regulated TonB-dependent outer membrane receptor; trpX (PTD2_17675): Tryptophan halogenase; trpX (PTD2_17680): Tryptophan halogenase.
- trpX. Site: GGTGACAACGCTGTCATC at -262 (score 6.1). Genes: trpX (PTD2_17660): Tryptophan halogenase.
